Pathway figure: Integration of PTM data in BulkSignalR
Paper: Post-Transcriptional Modification Integration for Ligand–Receptor Cellular Network Inference. Pierre Giroux, et al. Mol Cell Proteomics. 2026 Mar;25(3). PMC12933558, F2

Caption: Integration of PTM data in BulkSignalR.A, model of LRI with a pathway involving PTMs downstream of the receptor. C, proteins forming a complex with the receptor protein; S, intermediary protein; L, ligand; P, PTM; R, receptor; and T, targets, that is, proteins whose expression or modification is regulated by the pathway. Known LRIs are taken from LRdb or supplied by the user. Pathways and their regulated proteins are defined by Reactome and Gene Ontology biological process (GOBP). PTMs occurring in pathways are defined by Reactome or provided by the user. B, parallel representation of expression and PTM information, LRI inference by correlation or cluster differential analysis. The results from both data types are combined in a unique table. Observed PTM events are represented in orange for residue addition (actual increase) and pale yellow for subtraction (actual decrease). Border colors represent the expected events according to the reference database. Contradictions will be highlighted by borders different from the inner color. C, schematic flowchart of the BulkSignalR extension. Input data (expression and PTM matrices) can be processed either with correlation or differential mode after dataset preparation. Both approaches produce an LRI inference table, which can be explored with additional functions specific to PTM analysis. LRI, ligand–receptor interaction; PTM, post-translational modification
